MNXR198485: L-isoleucine:oxygen oxidoreductase (deaminating)

Reaction: (S)-3-methyl-2-oxopentanoate (MNXM1363845) + NH4(+) (MNXM729302) + H2O2 (MNXM732620) = L-isoleucine (MNXM728337) + O2 (MNXM735438) + H2O (WATER)
Mass and charge balanced.
Compounds:
- (S)-3-methyl-2-oxopentanoate (MNXM1363845; chebi:35146), C6H9O3, charge -1, SMILES CC[C@H](C)C(=O)C(=O)[O-]
- NH4(+) (MNXM729302; chebi:28938), H4N, charge 1, SMILES [H][N+]([H])([H])[H]
- H2O2 (MNXM732620; chebi:16240), H2O2, charge 0, SMILES [H]OO[H]
- L-isoleucine (MNXM728337; chebi:58045), C6H13NO2, charge 0, SMILES CC[C@H](C)[C@H]([NH3+])C(=O)[O-]
- O2 (MNXM735438; chebi:15379), O2, charge 0, SMILES O=O
- H2O (WATER; mnx:WATER), H2O, charge 0, SMILES [H]O[H]
EC numbers: 1.4.3.2 (L-amino-acid oxidase)

The same reaction in each source database:
- KEGG R02197 (L-isoleucine:oxygen oxidoreductase (deaminating)): L-Isoleucine + H2O + Oxygen <=> (S)-3-Methyl-2-oxopentanoic acid + Ammonia + Hydrogen peroxide
- Rhea 61232: L-isoleucine + O2 + H2O = (S)-3-methyl-2-oxopentanoate + H2O2 + NH4(+)
- ModelSEED rxn01574 (L-Isoleucine:oxygen oxidoreductase (deaminating); R02197): H2O + O2 + L-Isoleucine = NH3 + H2O2 + 3MOP
